Curated chemical-gene interactions, Comparative Toxicogenomics Database (part 2 of 12)
Organism: Mus musculus

- the compound inhibits the reaction [APP protein results in increased phosphorylation of STAT3 protein] (PMID 22118570)
- the compound inhibits the reaction [APP protein results in increased secretion of IL6 protein] (PMID 22118570)
- the compound inhibits the reaction [APP protein results in increased secretion of TNF protein] (PMID 22118570)
- [the compound co-treated with enterotoxin B, staphylococcal] results in increased expression of ARG1 protein (PMID 22646800)
- the compound inhibits the reaction [Acrolein results in increased expression of ATF4 protein] (PMID 34813903)
- the compound inhibits the reaction [titanium dioxide results in increased cleavage of ATF6 protein] (PMID 31298478)
- the compound promotes the reaction [Ethanol results in increased expression of ATG5 mRNA] (PMID 24095927)
- the compound affects the reaction [Dietary Fats affects the expression of ATP1B1 mRNA] (PMID 27260466)
- the compound inhibits the reaction [DMD gene mutant form results in decreased expression of ATP2A2 mRNA] (PMID 23297412)
- the compound inhibits the reaction [Doxorubicin results in decreased expression of ATP2A2 protein] (PMID 23695218)
- the compound inhibits the reaction [titanium dioxide results in increased expression of ATP2A2 mRNA] (PMID 31298478)
- the compound promotes the reaction [Dietary Fats results in decreased expression of ATP2A2 mRNA] (PMID 27260466)
- SIRT1 protein affects the reaction [the compound results in increased expression of ATP5F1A mRNA] (PMID 34216621)
- STK11 protein affects the reaction [the compound results in increased expression of ATP5F1A mRNA] (PMID 34216621)
- [the compound results in increased activity of SIRT1 protein] inhibits the reaction [Glucose results in decreased phosphorylation of and results in decreased activity of BAD protein] (PMID 20370652)
- the compound inhibits the reaction [titanium dioxide results in increased expression of BAG3 mRNA] (PMID 31298478)
- the compound results in increased expression of and results in increased localization of BAK1 protein (PMID 37482209)
- 6-chloro-2,3,4,9-tetrahydro-1H-carbazole-1-carboxamide inhibits the reaction [the compound inhibits the reaction [Cisplatin affects the localization of BAX protein]] (PMID 21593185)
- 6-chloro-2,3,4,9-tetrahydro-1H-carbazole-1-carboxamide inhibits the reaction [the compound inhibits the reaction [Doxorubicin results in increased expression of BAX protein]] (PMID 25665036, 26450947)
- [FOXO1 protein co-treated with FOXO4 protein co-treated with FOXO3 protein] affects the reaction [the compound inhibits the reaction [Antimycin A results in increased expression of BAX protein]] (PMID 24040102)
- the compound inhibits the reaction [Antimycin A results in increased expression of BAX protein] (PMID 24040102)
- the compound inhibits the reaction [Cadmium results in increased expression of BAX protein] (PMID 28286268)
- the compound inhibits the reaction [Cisplatin affects the localization of BAX protein] (PMID 21593185)
- the compound inhibits the reaction [Doxorubicin results in increased expression of BAX protein] (PMID 22763982, 25665036, 26450947)
- the compound inhibits the reaction [ERCC6 gene mutant form results in increased expression of BAX protein] (PMID 25440059)
- the compound inhibits the reaction [glyoxylic acid results in increased expression of BAX protein] (PMID 34333021)
- the compound inhibits the reaction [[Oxygen deficiency co-treated with Glucose deficiency] results in increased expression of BAX protein] (PMID 24682241)
- sirtinol inhibits the reaction [the compound inhibits the reaction [Doxorubicin results in increased expression of BAX protein]] (PMID 25665036, 26450947)
- zinc protoporphyrin inhibits the reaction [the compound inhibits the reaction [Doxorubicin results in increased expression of BAX protein]] (PMID 22763982)
- 6-chloro-2,3,4,9-tetrahydro-1H-carbazole-1-carboxamide inhibits the reaction [the compound inhibits the reaction [Cisplatin results in increased expression of BBC3 protein]] (PMID 21593185)
- pifithrin inhibits the reaction [6-chloro-2,3,4,9-tetrahydro-1H-carbazole-1-carboxamide inhibits the reaction [the compound inhibits the reaction [Cisplatin results in increased expression of BBC3 protein]]] (PMID 21593185)
- the compound inhibits the reaction [Cisplatin results in increased expression of BBC3 protein] (PMID 21593185)
- Hexachlorocyclohexane inhibits the reaction [[the compound co-treated with Ascorbic Acid co-treated with Thioctic Acid co-treated with Vitamin E] results in increased activity of BCHE protein] (PMID 20663516)
- [the compound co-treated with Ascorbic Acid co-treated with Thioctic Acid co-treated with Vitamin E] results in increased activity of BCHE protein (PMID 20663516)
- [Ellagic Acid co-treated with the compound] inhibits the reaction [9,10-Dimethyl-1,2-benzanthracene results in increased expression of BCL2 mRNA] (PMID 20103723)
- [Plant Extracts co-treated with the compound] inhibits the reaction [9,10-Dimethyl-1,2-benzanthracene results in increased expression of BCL2 mRNA] (PMID 20103723)
- the compound affects the reaction [Doxorubicin results in decreased expression of BCL2 protein] (PMID 36925030)
- the compound inhibits the reaction [Arginine results in increased expression of BCL2 mRNA] (PMID 34423886)
- the compound inhibits the reaction [Arginine results in increased expression of BCL2 protein] (PMID 34423886)
- the compound inhibits the reaction [Cadmium results in decreased expression of BCL2 protein] (PMID 28286268)
- the compound inhibits the reaction [Ceruletide results in increased expression of BCL2 mRNA] (PMID 34423886)
- the compound inhibits the reaction [Ceruletide results in increased expression of BCL2 protein] (PMID 34423886)
- the compound inhibits the reaction [Dietary Fats results in decreased expression of BCL2 mRNA] (PMID 27260466)
- the compound inhibits the reaction [Doxorubicin results in decreased expression of BCL2 protein] (PMID 22763982)
- the compound inhibits the reaction [ERCC6 gene mutant form results in decreased expression of BCL2 protein] (PMID 25440059)
- the compound inhibits the reaction [glyoxylic acid results in decreased expression of BCL2 protein] (PMID 34333021)
- the compound inhibits the reaction [[Oxygen deficiency co-treated with Glucose deficiency] results in decreased expression of BCL2 protein] (PMID 24682241)
- zinc protoporphyrin inhibits the reaction [the compound inhibits the reaction [Doxorubicin results in decreased expression of BCL2 protein]] (PMID 22763982)
- 6-chloro-2,3,4,9-tetrahydro-1H-carbazole-1-carboxamide inhibits the reaction [the compound inhibits the reaction [Cisplatin results in decreased expression of BCL2L1]] (PMID 21593185)
- pifithrin inhibits the reaction [6-chloro-2,3,4,9-tetrahydro-1H-carbazole-1-carboxamide inhibits the reaction [the compound inhibits the reaction [Cisplatin results in decreased expression of BCL2L1]]] (PMID 21593185)
- the compound inhibits the reaction [Cisplatin results in decreased expression of BCL2L1] (PMID 21593185)
- the compound inhibits the reaction [ERCC6 gene mutant form results in decreased expression of BCL2L1 protein] (PMID 25440059)
- the compound inhibits the reaction [Nicotine results in decreased expression of BCL2L1 mRNA] (PMID 22687363)
- SIRT1 mutant form inhibits the reaction [the compound inhibits the reaction [Cisplatin results in decreased expression of BCL2L1]] (PMID 21593185)
- the compound inhibits the reaction [titanium dioxide results in decreased expression of BCL6 mRNA] (PMID 31298478)
- the compound inhibits the reaction [Arsenic Trioxide results in decreased expression of BDNF protein] (PMID 34050381)
- the compound promotes the reaction [titanium dioxide results in increased expression of BHMT mRNA] (PMID 31298478)
- BIRC5 protein affects the reaction [the compound results in increased cleavage of CASP3 protein] (PMID 22137261)
- BIRC5 protein affects the reaction [the compound results in increased cleavage of CASP9 protein] (PMID 22137261)
- the compound results in decreased expression of and results in decreased phosphorylation of BIRC5 protein (PMID 15837718)
- SIRT1 protein affects the reaction [the compound results in decreased expression of BIRC5 protein] (PMID 22137261)
- Wortmannin promotes the reaction [the compound results in decreased expression of BIRC5 protein] (PMID 22137261)
- the compound inhibits the reaction [Sodium Fluoride results in decreased expression of BMAL1 protein] (PMID 36063856)
- [Dietary Fats co-treated with the compound] results in increased expression of BMP2 mRNA (PMID 29197120)
- the compound inhibits the reaction [BMP4 protein results in increased expression of VEGFA mRNA] (PMID 24435444)
- the compound inhibits the reaction [BMP4 protein results in increased secretion of VEGFA protein] (PMID 24435444)
- the compound inhibits the reaction [titanium dioxide results in decreased expression of BRAP mRNA] (PMID 31298478)
- the compound inhibits the reaction [[C5 protein results in increased activity of and results in increased localization of SPHK1 protein] which results in increased abundance of Calcium] (PMID 19346296)
- the compound inhibits the reaction [C5 protein results in increased expression of CCL3 protein] (PMID 19284563, 19346296)
- the compound inhibits the reaction [C5 protein results in increased expression of IL1B protein] (PMID 19284563, 19346296)
- the compound inhibits the reaction [C5 protein results in increased expression of IL6 protein] (PMID 19284563, 19346296)
- the compound inhibits the reaction [C5 protein results in increased expression of TNF protein] (PMID 19284563, 19346296)
- the compound inhibits the reaction [C5 protein results in increased phosphorylation of and results in increased activity of MAPK1 protein] (PMID 19346296)
- the compound inhibits the reaction [C5 protein results in increased phosphorylation of and results in increased activity of MAPK3 protein] (PMID 19346296)
- the compound inhibits the reaction [Streptozocin results in increased expression of and results in increased phosphorylation of and results in increased activity of CAMK2A protein] (PMID 20424226)
- the compound inhibits the reaction [titanium dioxide results in increased expression of CAR3 mRNA] (PMID 31298478)
- the compound inhibits the reaction [Aluminum Chloride results in increased expression of and results in increased cleavage of CASP1 protein] (PMID 34614429)
- the compound inhibits the reaction [Aluminum Chloride results in increased expression of CASP1 mRNA] (PMID 34614429)
- [the compound results in increased activity of SIRT1 protein] which results in decreased cleavage of and results in decreased activity of CASP1 protein (PMID 20370652)
- 4-(4-fluorophenyl)-2-(4-hydroxyphenyl)-5-(4-pyridyl)imidazole inhibits the reaction [the compound results in decreased expression of CASP3 protein modified form] (PMID 25891866)
- 6-chloro-2,3,4,9-tetrahydro-1H-carbazole-1-carboxamide inhibits the reaction [the compound inhibits the reaction [Cisplatin results in increased cleavage of and results in increased activity of CASP3 protein]] (PMID 21593185)
- 6-chloro-2,3,4,9-tetrahydro-1H-carbazole-1-carboxamide inhibits the reaction [the compound inhibits the reaction [Doxorubicin results in increased activity of CASP3 protein]] (PMID 25665036, 26450947)
- benzyloxycarbonyl-leucyl-glutamyl-histidyl-aspartic acid fluoromethyl ketone inhibits the reaction [the compound results in increased cleavage of CASP3 protein] (PMID 22137261)
- CASP3 protein affects the reaction [the compound results in decreased expression of SLC9A1 mRNA] (PMID 18951995)
- CASP3 protein affects the reaction [the compound results in decreased expression of SLC9A1 protein] (PMID 18951995)
- NFE2L2 protein affects the reaction [the compound inhibits the reaction [Dietary Fats results in increased activity of CASP3 protein]] (PMID 20418481)
- pifithrin inhibits the reaction [6-chloro-2,3,4,9-tetrahydro-1H-carbazole-1-carboxamide inhibits the reaction [the compound inhibits the reaction [Cisplatin results in increased cleavage of and results in increased activity of CASP3 protein]]] (PMID 21593185)
- PRKAA2 protein affects the reaction [the compound results in increased cleavage of CASP3 protein] (PMID 25603053)
- the compound inhibits the reaction [4-hydroxy-2-nonenal results in increased activity of CASP3 protein] (PMID 16322078)
- the compound inhibits the reaction [Acetylcysteine results in increased expression of CASP3 protein modified form] (PMID 25891866)
- the compound inhibits the reaction [Antimycin A results in increased cleavage of CASP3 protein] (PMID 24040102)
- the compound inhibits the reaction [Arsenic Trioxide results in increased activity of CASP3 protein] (PMID 18332854)
- the compound inhibits the reaction [Cadmium results in increased activity of CASP3 protein] (PMID 28286268)
- the compound inhibits the reaction [CDK5R1 protein results in increased cleavage of CASP3 protein] (PMID 17581637)
- the compound inhibits the reaction [Cisplatin results in increased cleavage of and results in increased activity of CASP3 protein] (PMID 21593185)
- the compound inhibits the reaction [Dietary Fats results in increased activity of CASP3 protein] (PMID 20418481)
- the compound inhibits the reaction [Doxorubicin results in increased activity of CASP3 protein] (PMID 22763982, 25665036, 26450947)
- the compound inhibits the reaction [glyoxylic acid results in increased cleavage of CASP3 protein] (PMID 34333021)
- the compound inhibits the reaction [Hydrogen Peroxide results in increased cleavage of CASP3 protein] (PMID 24040102)
- the compound inhibits the reaction [Isoflurane results in increased activity of CASP3 protein] (PMID 23922164)
- the compound inhibits the reaction [Nicotine results in increased expression of CASP3 mRNA] (PMID 22687363)
- the compound inhibits the reaction [Oxaliplatin results in increased expression of CASP3 protein] (PMID 24908156)
- the compound inhibits the reaction [[Oxygen deficiency co-treated with Glucose deficiency] results in increased activity of CASP3 protein] (PMID 25488258)
- the compound inhibits the reaction [[Oxygen deficiency co-treated with Glucose deficiency] results in increased cleavage of CASP3 protein] (PMID 24682241)
- the compound inhibits the reaction [Pyruvaldehyde results in increased activity of CASP3 protein] (PMID 21793156)
- the compound inhibits the reaction [Sodium Fluoride results in increased cleavage of CASP3 protein] (PMID 24296261)
- the compound inhibits the reaction [Streptozocin results in increased activity of CASP3 protein] (PMID 20424226)
- [the compound results in increased activity of SIRT1 protein] which results in decreased cleavage of and results in decreased activity of CASP3 protein (PMID 20370652)
- the compound results in increased cleavage of and results in increased activity of CASP3 protein (PMID 16675471)
- SIRT1 protein affects the reaction [the compound results in increased cleavage of CASP3 protein] (PMID 22137261)
- sirtinol inhibits the reaction [the compound inhibits the reaction [Doxorubicin results in increased activity of CASP3 protein]] (PMID 25665036, 26450947)
- VDAC1 protein inhibits the reaction [the compound inhibits the reaction [[Oxygen deficiency co-treated with Glucose deficiency] results in increased activity of CASP3 protein]] (PMID 25488258)
- Wortmannin promotes the reaction [the compound results in increased cleavage of CASP3 protein] (PMID 25603053)
- zinc protoporphyrin inhibits the reaction [the compound inhibits the reaction [Doxorubicin results in increased activity of CASP3 protein]] (PMID 22763982)
- benzyloxycarbonyl-leucyl-glutamyl-histidyl-aspartic acid fluoromethyl ketone promotes the reaction [the compound results in decreased activity of CASP6 protein] (PMID 20940732)
- CASP6 protein affects the reaction [the compound results in decreased expression of SLC9A1 mRNA] (PMID 18951995)
- CASP6 protein affects the reaction [the compound results in decreased expression of SLC9A1 protein] (PMID 18951995)
- the compound promotes the reaction [benzyloxycarbonyl-leucyl-glutamyl-histidyl-aspartic acid fluoromethyl ketone results in decreased activity of CASP6 protein] (PMID 20940732)
- the compound inhibits the reaction [Isoflurane results in increased activity of CASP8 protein] (PMID 23922164)
- the compound inhibits the reaction [4-hydroxy-2-nonenal results in increased activity of CASP9 protein] (PMID 16322078)
- the compound inhibits the reaction [Isoflurane results in increased activity of CASP9 protein] (PMID 23922164)
- the compound results in increased cleavage of and results in increased activity of CASP9 protein (PMID 16675471)
- SIRT1 protein affects the reaction [the compound results in increased cleavage of CASP9 protein] (PMID 22137261)
- [bisphenol A co-treated with the compound co-treated with Corn Oil] results in decreased expression of CAT protein (PMID 36432690)
- CAT protein affects the reaction [the compound results in decreased expression of SLC9A1 mRNA] (PMID 18951995)
- CAT protein affects the reaction [the compound results in decreased expression of SLC9A1 protein] (PMID 18951995)
- the compound affects the reaction [Lead affects the activity of CAT protein] (PMID 23424868)
- [the compound co-treated with Tetracyclines] inhibits the reaction [Paraquat results in decreased activity of CAT protein] (PMID 28090784)
- the compound inhibits the reaction [Arsenic Trioxide results in decreased activity of CAT protein] (PMID 18332854)
- the compound inhibits the reaction [Cisplatin results in decreased activity of CAT protein] (PMID 28606469)
- the compound inhibits the reaction [Dietary Fats results in decreased activity of CAT protein] (PMID 24812660, 27260466)
- the compound inhibits the reaction [Ethanol results in decreased activity of CAT protein] (PMID 21086752)
- the compound inhibits the reaction [Isoflurane results in decreased activity of CAT protein] (PMID 23922164)
- the compound inhibits the reaction [lipopolysaccharide, Escherichia coli O111 B4 results in decreased activity of CAT protein] (PMID 25234611, 27052214)
- the compound inhibits the reaction [Lipopolysaccharides results in increased activity of CAT protein] (PMID 23921197)
- the compound inhibits the reaction [Paraquat results in decreased activity of CAT protein] (PMID 26708779, 28090784)
- the compound inhibits the reaction [Smoke analog results in decreased activity of CAT protein] (PMID 24957013)
- the compound inhibits the reaction [[sodium arsenate results in increased abundance of Arsenic] which results in decreased expression of CAT protein] (PMID 37759824)
- the compound inhibits the reaction [Streptozocin results in decreased expression of CAT protein] (PMID 26700463)
- the compound inhibits the reaction [Titanium results in decreased activity of CAT protein] (PMID 26878849)
- the compound inhibits the reaction [ZMPSTE24 gene mutant form results in increased expression of CAT protein] (PMID 23217256)
- the compound promotes the reaction [Titanium results in increased expression of CAT mRNA] (PMID 26878849)
- SIRT1 mutant form inhibits the reaction [the compound inhibits the reaction [ZMPSTE24 gene mutant form results in increased expression of CAT protein]] (PMID 23217256)
- the compound inhibits the reaction [titanium dioxide results in increased expression of CBR1 mRNA] (PMID 31298478)
- CCAR2 protein affects the susceptibility to the compound (PMID 24252177)
- the compound inhibits the reaction [CCAR2 protein binds to and results in decreased activity of SIRT1 protein] (PMID 24252177)
- [the compound inhibits the reaction [CCAR2 protein binds to and results in decreased activity of SIRT1 protein]] which results in increased activity of SIRT1 protein (PMID 24252177)
- the compound inhibits the reaction [titanium dioxide results in increased expression of CCDC117 mRNA] (PMID 31298478)
- the compound inhibits the reaction [Lipopolysaccharides results in increased secretion of CCL12 protein] (PMID 22118570)
- [the compound co-treated with Catechin co-treated with caffeic acid] results in decreased expression of CCL2 mRNA (PMID 16806235)
- the compound inhibits the reaction [Arginine results in increased secretion of CCL2 protein] (PMID 34423886)
- the compound inhibits the reaction [Calcium Chloride results in increased expression of CCL2 mRNA] (PMID 21530968)
- the compound inhibits the reaction [Calcium Chloride results in increased phosphorylation of CCL2 protein] (PMID 21530968)
- the compound inhibits the reaction [Ceruletide results in increased secretion of CCL2 protein] (PMID 34423886)
- the compound inhibits the reaction [Lipopolysaccharides results in increased expression of CCL2 mRNA] (PMID 19293636, 20712904)
- the compound inhibits the reaction [Lipopolysaccharides results in increased expression of CCL2 protein] (PMID 19279313, 19293636, 20712904)
- the compound inhibits the reaction [Lipopolysaccharides results in increased secretion of CCL2 protein] (PMID 22118570)
- the compound inhibits the reaction [stearic acid results in increased expression of CCL2 mRNA] (PMID 17374693)
- [the compound co-treated with Catechin co-treated with caffeic acid] results in decreased expression of CCL3 mRNA (PMID 16806235)
- the compound inhibits the reaction [Lipopolysaccharides results in increased expression of CCL3 protein] (PMID 21284090)
- [the compound co-treated with Catechin co-treated with caffeic acid] results in decreased expression of CCL4 mRNA (PMID 16806235)
- the compound inhibits the reaction [lipopolysaccharide, E coli O55-B5 results in increased expression of CCL5 mRNA] (PMID 24041027)
- tin protoporphyrin IX inhibits the reaction [the compound inhibits the reaction [lipopolysaccharide, E coli O55-B5 results in increased expression of CCL5 mRNA]] (PMID 24041027)
- the compound inhibits the reaction [Acetaminophen results in decreased expression of CCND1 protein] (PMID 25956474)
- the compound inhibits the reaction [Arginine results in increased expression of CCND1 mRNA] (PMID 34423886)
- the compound inhibits the reaction [Arginine results in increased expression of CCND1 protein] (PMID 34423886)
- the compound inhibits the reaction [Ceruletide results in increased expression of CCND1 mRNA] (PMID 34423886)
- the compound inhibits the reaction [Ceruletide results in increased expression of CCND1 protein] (PMID 34423886)
- [the compound co-treated with Catechin co-treated with caffeic acid] results in decreased expression of CCR1 mRNA (PMID 16806235)
- [the compound co-treated with Catechin co-treated with caffeic acid] results in decreased expression of CCR2 mRNA (PMID 16806235)
- [the compound co-treated with Catechin co-treated with caffeic acid] results in decreased expression of CCR4 mRNA (PMID 16806235)
- the compound inhibits the reaction [Benzo(a)pyrene results in increased expression of CCR5 mRNA] (PMID 30165701)
- the compound inhibits the reaction [Tetrachlorodibenzodioxin results in decreased expression of CD24A protein] (PMID 20715097)
- the compound affects the reaction [Doxorubicin results in decreased expression of CD34 protein] (PMID 36925030)
- the compound inhibits the reaction [Dietary Fats affects the expression of CD36 mRNA] (PMID 17086191)
- the compound inhibits the reaction [Tetrachlorodibenzodioxin results in increased expression of CD3E protein] (PMID 20715097)
- [the compound co-treated with beta-1,3-glucan] results in increased expression of CD4 protein (PMID 17690738)
- [the compound co-treated with Catechin co-treated with caffeic acid] results in decreased expression of CD4 mRNA (PMID 16806235)
- the compound inhibits the reaction [Tetrachlorodibenzodioxin results in decreased expression of CD4 protein] (PMID 20715097)
- prolinedithiocarbamate promotes the reaction [the compound inhibits the reaction [TNF protein results in increased expression of CD40 mRNA]] (PMID 22717288)
- prolinedithiocarbamate promotes the reaction [the compound inhibits the reaction [TNF protein results in increased expression of CD40 protein]] (PMID 22717288)
- the compound inhibits the reaction [TNF protein results in increased expression of CD40 mRNA] (PMID 22717288)
- the compound promotes the reaction [prolinedithiocarbamate inhibits the reaction [TNF protein results in increased expression of CD40 mRNA]] (PMID 22717288)
- the compound promotes the reaction [prolinedithiocarbamate inhibits the reaction [TNF protein results in increased expression of CD40 protein]] (PMID 22717288)
- the compound inhibits the reaction [Tetrachlorodibenzodioxin results in increased expression of CD44 protein] (PMID 20715097)
- [the compound co-treated with Catechin co-treated with caffeic acid] results in decreased expression of CD68 mRNA (PMID 16806235)
- the compound inhibits the reaction [Calcium Chloride results in increased expression of CD68 mRNA] (PMID 21530968)
- the compound inhibits the reaction [Tetrachlorodibenzodioxin results in decreased expression of CD8A protein] (PMID 20715097)
- [the compound co-treated with beta-1,3-glucan] results in increased expression of CDC42 mRNA (PMID 17690738)
- the compound inhibits the reaction [Glucose results in increased expression of CDC42 mRNA] (PMID 24659233)
- the compound inhibits the reaction [Glucose results in increased expression of CDC42 protein] (PMID 24659233)
- the compound inhibits the reaction [lipopolysaccharide, Escherichia coli O111 B4 results in decreased expression of CDH1 protein] (PMID 25234611)
- NFE2L2 protein affects the reaction [the compound inhibits the reaction [HMGB1 protein results in decreased expression of CDH5 protein]] (PMID 25979658)
- the compound inhibits the reaction [HMGB1 protein results in decreased expression of CDH5 protein] (PMID 25979658)
- the compound inhibits the reaction [TNF protein results in increased activity of CDK5 protein] (PMID 21736731)
- the compound results in decreased expression of and results in decreased activity of CDK5 protein (PMID 23129026)
- pyrazolanthrone inhibits the reaction [the compound results in decreased expression of CDK5R1 mRNA] (PMID 21736731)
- the compound inhibits the reaction [CDK5R1 protein results in increased expression of and results in increased acetylation of TRP53 protein] (PMID 17581637)
- the compound inhibits the reaction [CDK5R1 protein results in increased expression of GFAP protein] (PMID 17581637)
- the compound inhibits the reaction [TNF protein results in increased expression of CDK5R1 mRNA] (PMID 21736731)
- SB 203580 inhibits the reaction [the compound results in decreased expression of CDK5R1 mRNA] (PMID 21736731)
- [U 0126 co-treated with the compound] results in decreased expression of CDK5R1 mRNA (PMID 21736731)
- [the compound co-treated with Dietary Fats] results in increased expression of CDKN1A protein (PMID 26223300)
- [the compound co-treated with Ellagic Acid] inhibits the reaction [9,10-Dimethyl-1,2-benzanthracene results in increased expression of CDKN1A mRNA] (PMID 20103723)
- the compound affects the reaction [sodium arsenate affects the expression of CEACAM20 protein] (PMID 37797956)
- the compound promotes the reaction [Lipopolysaccharides results in increased expression of CEBPB protein] (PMID 17316017)
- the compound inhibits the reaction [Lipopolysaccharides results in increased expression of CEBPG mRNA] (PMID 17316017)
- the compound inhibits the reaction [Lipopolysaccharides results in increased expression of CEBPG protein] (PMID 17316017)
- the compound inhibits the reaction [titanium dioxide results in increased expression of CES2A mRNA] (PMID 31298478)
- the compound inhibits the reaction [titanium dioxide results in decreased expression of CES2H mRNA] (PMID 31298478)
- the compound inhibits the reaction [titanium dioxide results in decreased expression of CES3B mRNA] (PMID 31298478)
- the compound inhibits the reaction [titanium dioxide results in increased expression of CFLAR mRNA] (PMID 31298478)
- the compound inhibits the reaction [Lipopolysaccharides results in increased phosphorylation of CHUK protein] (PMID 22118570)
- the compound inhibits the reaction [Tetradecanoylphorbol Acetate results in increased activity of CHUK protein] (PMID 16474181)
- PRKAA1 gene mutant form inhibits the reaction [the compound results in increased expression of CIDEA mRNA] (PMID 25761413)
- the compound inhibits the reaction [Dietary Fats affects the expression of CIDEA mRNA] (PMID 17086191)
- the compound inhibits the reaction [OVAL protein results in increased expression of CLCA1 protein] (PMID 26549244)
- the compound inhibits the reaction [Aluminum Chloride results in decreased expression of CLDN1 mRNA] (PMID 35156769)
- the compound inhibits the reaction [Aluminum Chloride results in decreased expression of CLDN1 protein] (PMID 34614429, 35156769)
- the compound inhibits the reaction [titanium dioxide results in decreased expression of CLEC4F mRNA] (PMID 31298478)
- the compound inhibits the reaction [Sodium Fluoride results in decreased expression of CLOCK protein] (PMID 36063856)
- MIR137 mRNA affects the reaction [the compound results in increased expression of CLU mRNA] (PMID 25505154)
- the compound inhibits the reaction [titanium dioxide results in increased expression of CNST mRNA] (PMID 31298478)
- the compound inhibits the reaction [DMD gene mutant form results in increased expression of COL1A1 mRNA] (PMID 23297412)

Compound: Resveratrol (MeSH D000077185)
